Text mining of the figure suggests these Homo sapiens genes: SMO, PTCH1, GLI2, FOXC1

Caption: Smoothened-dependent and Forkhead box C1 transcription factor-induced Smoothened-independent Hedgehog signaling. The Smoothened (SMO)-dependent canonical Hedgehog (Hh) pathway is activated upon binding of Hh ligand to the cognate receptor Patched 1 (PTCH1), which enables SMO to activate the Glioma-Associated Oncogene Family Zinc Finger (GLI) proteins. The binding of Forkhead box C1 (FOXC1) to GLI2 activates SMO-independent Hh signaling, which promotes expansion of the cancer stem cell (CSC) population and induces resistance to anti-SMO drugs.
Paper: FOXC1-induced Gli2 activation: A non-canonical pathway contributing to stemness and anti-Hedgehog resistance in basal-like breast cancer. Bingchen Han, et al. Mol Cell Oncol. 2016 May;3(3):e1131668. PMC4909418, F1
Pathway figure: Smoothened-dependent and Forkhead box C1 transcription factor-induced Smoothened-independent Hedgehog signaling
